sphinga-(4E,8E)-dienine + tetracosanoyl-CoA = N-tetracosanoylsphinga-(4E,8E)-dienine + CoA + H(+)
Rhea reaction RHEA:65636

Left side:
- sphinga-(4E,8E)-dienine [sphinga-4E,8E-dienine(1+)]: CHEBI:72758; formula C18H36NO2, charge 1; SMILES CCCCCCCCC/C=C/CC/C=C/[C@@H](O)[C@@H]([NH3+])CO
- tetracosanoyl-CoA [tetracosanoyl-CoA(4−)]: CHEBI:65052; formula C45H78N7O17P3S, charge -4; SMILES CCCCCCCCCCCCCCCCCCCCCCCC(=O)SCCNC(=O)CCNC(=O)[C@H](O)C(C)(C)COP(=O)([O-])OP(=O)([O-])OC[C@H]1O[C@@H](n2cnc3c(N)ncnc32)[C@H](O)[C@@H]1OP(=O)([O-])[O-]
Right side:
- N-tetracosanoylsphinga-(4E,8E)-dienine [(4E,8E)-N-tetracosanoylsphinga-4,8-dienine]: CHEBI:157628; formula C42H81NO3, charge 0; SMILES CCCCCCCCC/C=C/CC/C=C/[C@@H](O)[C@H](CO)NC(=O)CCCCCCCCCCCCCCCCCCCCCCC
- CoA [coenzyme A(4−)]: CHEBI:57287; formula C21H32N7O16P3S, charge -4; SMILES CC(C)(COP(=O)([O-])OP(=O)([O-])OC[C@H]1O[C@@H](n2cnc3c(N)ncnc32)[C@H](O)[C@@H]1OP(=O)([O-])[O-])[C@@H](O)C(=O)NCCC(=O)NCCS
- H(+) [hydron]: CHEBI:15378; formula H, charge 1; SMILES [H+]
Reaction SMILES (left to right): CCCCCCCCC/C=C/CC/C=C/[C@@H](O)[C@@H]([NH3+])CO.CCCCCCCCCCCCCCCCCCCCCCCC(=O)SCCNC(=O)CCNC(=O)[C@H](O)C(C)(C)COP(=O)([O-])OP(=O)([O-])OC[C@H]1O[C@@H](N2C=NC3=C2N=CN=C3N)[C@H](O)[C@@H]1OP(=O)([O-])[O-]>>CCCCCCCCC/C=C/CC/C=C/[C@@H](O)[C@H](CO)NC(=O)CCCCCCCCCCCCCCCCCCCCCCC.CC(C)(COP(=O)([O-])OP(=O)([O-])OC[C@H]1O[C@@H](N2C=NC3=C2N=CN=C3N)[C@H](O)[C@@H]1OP(=O)([O-])[O-])[C@@H](O)C(=O)NCCC(=O)NCCS.[H+]
Status: approved, chemically balanced.
Specific form of: a sphingoid base + tetracosanoyl-CoA = an N-tetracosanoyl-sphingoid base + CoA + H(+) (RHEA:65632); sphinga-(4E,8E)-dienine + a fatty acyl-CoA = an N-acyl-sphinga-4,8-dienine + CoA + H(+) (RHEA:76539)

Enzymes curated in Swiss-Prot (1 proteins, 1 organisms):
- Arabidopsis thaliana (Mouse-ear cress): LOH3, Ceramide synthase 1 LOH3 (Q6NQI8; physiological direction left-to-right; experimental; PMID:21666002, PMID:21883234, PMID:26635357)

Literature: PMID:26635357
